Text mining of the figure suggests these Mus musculus genes: Och, oh, H20, ao, Hc7, Hc, Rn

Caption: A. The reaction catalyzed by the Baeyer-Villiger monooxygenase (BVMO) MtmOIV yields premithramycin B-lactone, which is further converted to mithramycin DK. Ketoreductase MtmW catalyzes the final step of mithramycin biosynthesis. B. Suggested Baeyer-Villiger oxidation of premithramycin B (sugar residues not shown) to premithramycin B-lactone involving co-factors FADH and NADPH (for FADH regeneration).
Paper: Molecular Insight into Substrate Recognition and Catalysis of Baeyer–Villiger Monooxygenase MtmOIV, the Key Frame Modifying Enzyme in the Biosynthesis of Anticancer Agent Mithramycin. Mary A. Bosserman, et al. ACS Chem Biol. ;8(11):10.1021/cb400399b. PMC3830731, F1
Pathway figure: Molecular Insight into Substrate Recognition and Catalysis of Baeyer–Villiger Monooxygenase MtmOIV, the Key Frame Modifying Enzyme in the Biosynthesis of Anticancer Agent Mithramycin
